Ledipasvir and sofosbuvir
KEGG drug D10578
Also called: Harvoni (TN)

## Properties
Component: Ledipasvir, Sofosbuvir

## Efficacy
Antiviral

## Diseases
Chronic hepatitis C virus infection

## Targets
HCV NS5A
HCV NS5B

## Pathways of the targets
Viral genome structure (ko03230)
Viral replication (ko03240)
Hepatitis C (ko05160)

## Metabolism
Transporter: ABCB1, ABCG2

## Class
Antiviral
DG03198  Anti-HCV agent
Transporter substrate
DG01665  ABCB1 substrate
DG01913  ABCG2 substrate

## Classification
Anatomical Therapeutic Chemical (ATC) classification > J ANTIINFECTIVES FOR SYSTEMIC USE > J05 ANTIVIRALS FOR SYSTEMIC USE > J05A DIRECT ACTING ANTIVIRALS > J05AP Antivirals for treatment of HCV infections > J05AP51 Sofosbuvir and ledipasvir
USP drug classification > Antivirals > Anti-hepatitis C (HCV) Agents > Ledipasvir/ Sofosbuvir
Therapeutic category of drugs in Japan > 6  Agents against pathologic organisms and parasites > 62  Chemotherapeutics > 625  Antivirals > 6250  Antivirals
Drug groups > Antiviral > DG03198  Anti-HCV agent
Drug groups > Transporter substrate > DG01665  ABCB1 substrate
Drug groups > Transporter substrate > DG01913  ABCG2 substrate
Drug classes > Antiviral > DG03198  Anti-HCV agent
Antimicrobials > Antivirals > Genome replication inhibitor > HCV NS5A/NS5B inhibitor
New drug approvals in the USA [br08319.html] > New molecular entities and new therapeutic biological products
New drug approvals in Europe [br08329.html] > European public assessment reports (EPAR) authorised medicine
New drug approvals in Japan [br08318.html] > Drugs with new active ingredients
New drug approvals in the USA, Europe and Japan [br08328.html] > Approval dates by FDA, EMA and PMDA
Drug metabolizing enzymes and transporters [br08309.html] > Drug transporters

## Comment
Therapeutic category: 6250
ATC code: J05AP51
Product: D10578<JP/US>

## Cross-references
PubChem: 254741540
